# Tub (TUB bipartite transcription factor)

Organism: Mus musculus
Source: PhosphoSitePlus regulatory sites

Modified sites with a known effect (1):
- Y464 phosphorylation: IHGNDPDyIVMQFGR | domain Tub | function: intracellular localization | note: translocation to the nucleus | PMID 25031889

Protein type: Lipid-binding; Membrane protein, peripheral
UniProt: P50586
